Pathway figure: Homology-directed repair (HDR) and other pathways for the repair of double-strand breaks (DSBs)
Paper: Homology-Directed Repair and the Role of BRCA1, BRCA2, and Related Proteins in Genome Integrity and Cancer. Chun-Chin Chen, et al. Annu Rev Cancer Biol. 2018 Mar;2:313-336. PMC6193498, F1
Possible Homo sapiens genes, matched automatically to the figure's text: BRCA1, PALB2, RAD51, BRCA2

Caption: Homology-directed repair (HDR) and other pathways for the repair of double-strand breaks (DSBs). HDR, also termed homologous recombination, is a major pathway for the error-free repair of DSBs, which occurs primarily during S/G2 phases of the cell cycle. An early determinant of DSB repair pathway choice is DNA end resection—the processing of DNA ends to generate 3′ single strands. Whether end resection occurs is governed by BRCA1 in competition with the antagonistic protein 53BP1, and end resection can occur in two steps, an initial phase to result in short 3′ overhangs (<100 base pairs) and a more extensive phase to result in longer 3′ overhangs (hundreds of base pairs), as demonstrated in yeast. BRCA1 also promotes the later steps of HDR via interaction with the PALB2 protein, which in turn recruits BRCA2. The defining step of HDR, which is controlled by BRCA2, is the formation of RAD51 filaments on the 3′ single strands, followed by strand invasion into a homologous DNA, typically the sister chromatid, priming repair DNA synthesis. Most HDR is completed by a simple gene conversion, although other outcomes are possible (). DSBs can also be repaired by error-prone DNA repair pathways. Canonical nonhomologous end joining (NHEJ) can occur during any cell cycle phase and is considered the other major DSB repair pathway. In NHEJ, DNA ends are protected from end resection but often undergo some processing before joining, which results in small deletions or insertions. Initial and extensive end resection also provides intermediates for two other DSB repair pathways, alternative NHEJ involving microhomology, also termed microhomology-mediated end joining (MMEJ), and single-strand annealing (SSA), involving longer stretches of homology. Consistent with their involvement in different steps of HDR, BRCA1 promotes HDR and SSA, whereas BRCA2 promotes HDR and suppresses SSA.
